Relevant pathways of the unfolded protein response (UPR)
Misfolding, altered membrane distributions, and the unfolded protein response contribute to pathogenicity differences in Na,K-ATPase ATP1A3 mutations. Elena Arystarkhova, et al. J Biol Chem. 2021;296:100019. PMC7949067, Figure 3

Relevant pathways of the unfolded protein response (UPR). This diagram shows only a few of the components of the UPR but highlights three central elements that were examined here. The UPR begins with the recognition of luminal misfolded proteins by the chaperone BiP (GRP78), known to interact with both α and β Na,K-ATPase subunits during biosynthesis in Xenopus oocytes (). The UPR initially activates defensive programs to expand the folding capacity of the ER. (Left) Activated IRE1α has a cytoplasmic nuclease activity needed to splice the XPB1 mRNA to XBP1s, changing its reading frame so that it encodes a master transcription factor for the defensive arm of the UPR. (Middle) Activated PERK phosphorylates an essential translation initiation factor, eIF2α. This attenuates translation, reducing the stress on the ER and making it possible for its resources to be redirected to defensive adaptations (). (Right) If aggregated proteins nonetheless accumulate, the UPR activates apoptosis (). The pathway utilizes the BCL-2 family proteins that regulate the formation of mitochondrial pores (black circle) by BAX and BAK to release cytochrome c (). Current models hold that BAX and BAK are activated directly by members of one arm of the BCL-2 family (the direct activators), in response to various signals. Apoptosis is constitutively restrained, however, by BCL-2 itself, which binds and blocks BAX and BAK. For apoptosis to proceed, BCL-2 needs to be sequestered (crosshatch) by binding to BAD or other members of the sensitizer arm of the BCL-2 family. BAD binding to BCL-2 is attenuated by phosphorylation by a variety of prosurvival kinases (, ). Dephosphorylation of BAD by protein phosphatase (PPase), for example, by calcineurin, the Ca2+-activated phosphatase, will activate proapoptotic signaling (). In sum, dephosphorylation of BAD, at Ser99 in this case, is an indication that BAD is free to inactivate BCL-2, making it more likely that BAX and BAK will respond to direct activators, i.e., sensitizing the cell to apoptosis.

Possible Homo sapiens genes, matched automatically to the figure's text: BAD, XBP1, EIF2A, BAX
